Ortholog: zinc finger BED domain-containing protein 5/7/8/9
KEGG ortholog K24642
Symbol: ZBED5_7_8_9, BUSTER

## Functional classification
KEGG Orthology (KO) > Brite Hierarchies > Protein families: signaling and cellular processes > Domain-containing proteins not elsewhere classified
Domain-containing proteins not elsewhere classified > Zinc finger domain-containing proteins > Other zinc finger domain-containing proteins

## Genes in model organisms
Homo sapiens (human): SCAND3, ZBED5, ZBED8, ZMYM6
Mus musculus (house mouse): Zmym6, Chchd2l2
Rattus norvegicus (rat): Chchd2l2, Zmym6
Danio rerio (zebrafish): 108183297

## References
Hayward A et al. ZBED evolution: repeated utilization of DNA transposons as regulators of diverse host functions. PLoS One 8:e59940 (2013) PMID:23533661
